A KEGG ortholog group

Diseases:
* Head and neck squamous cell carcinoma (H02610)

Functional classification:
* KEGG Orthology (KO) > Brite Hierarchies > Protein families: genetic information processing > Chromosome and associated proteins
* Chromosome and associated proteins > Eukaryotic type > Histone modification proteins > HDAC complexes > Sin3A-HDAC complex

Name of this ortholog: inhibitor of growth protein 1
KEGG ortholog K19197
Symbol: ING1

Genes in model organisms:
* Homo sapiens (human): ING1
* Mus musculus (house mouse): Ing1
* Drosophila melanogaster (fruit fly): CG7379
* Rattus norvegicus (rat): Ing1
* Danio rerio (zebrafish): ing1

Cross-references:
* GO: 0035064

References:
* Nagashima M et al. DNA damage-inducible gene p33ING2 negatively regulates cell proliferation through acetylation of p53. Proc Natl Acad Sci U S A 98:9671-6 (2001) PMID:11481424
